Relations of Homo sapiens FSCN1 in PhosphoSitePlus, through Pathway Commons

FSCN1 has its phosphorylation controlled by AKT2 [PMID 23312004, 23911959, 24719451, 25159151, 25850435, 27251275 and 1 more]; PRKCA [PMID 8999969, 20137952, 20713986, 21406692, 21983960, 23312004 and 7 more].